Candidate Homo sapiens genes, from OCR of the figure and alias matching: CFP, COL4A2, CEBPE, CD6, COL2A1, ASNS, YWHAB, XBP1, YBX1, TUBGCP2, TERF1, TGFB3, ST3GAL4, CSNK1A1, CAPN7, CD34, BTG2, ABLIM1, ATP6V1B2, UBE3A, ABI3BP, STRA6, SLC25A15, CREG1, CTNNB1, GRB2, GRM2, CHL1, HK1, KRT15, DPPA3, KANSL3, HSF4, LAMB1, MAP2K3, LYPD1, PDYN, CYP26B1, FABP5, DDX10, UBE2D3, SYN1, RXRA, GAD2, ISG15, HOXB6, GATA2, HES1, FUBP3, SLC26A3, WNT7B, TSPAN14, PDCD4, TBX2, PLS3, SERPINE1, PRKCH, RPL5, SHKBP1, REC8, SETD5, CRABP1, PPARD, P2RX7, PTPRZ1, SOD1, RARG, HIVEP3, RARA, PRNP, PHLDA1, PPP2R5B, PTP4A3, KIF1B, JCHAIN, MAPK8, CRABP2, LGALS1, PTPRU, NME2, MCL1, NEUROD6, MEF2C, MMP7, LTC4S, MGST3, PPM1G, NDUFV1, NFATC3, NAV2
Candidate Mus musculus genes, from OCR of the figure and alias matching: Cfp, Col4a2, Cebpe, Cd6, Col2a1, Asns, Ywhab, Xbp1, Ybx1, Tubgcp2, Terf1, Tgfb3, St3gal4, Csnk1a1, Capn7, Cd34, Btg2, Ablim1, Atp6v1b2, Ube3a, Abi3bp, Stra6, Slc25a15, Creg1, Ctnnb1, Grb2, Grm2, Chl1, Hk1, Krt15, Dppa3, Kansl3, Hsf4, Lamb1, Map2k3, Lypd1, Pdyn, Cyp26b1, Fabp5, Ddx10, Ube2d3, Syn1, Rxra, Gad2, Isg15, Hoxb6, Gata2, Hes1, Fubp3, Slc26a3, Wnt7b, Tspan14, Pdcd4, Tbx2, Pls3, Serpine1, Prkch, Rpl5, Shkbp1, Rec8, Setd5, Crabp1, Ppard, P2rx7, Ptprz1, Sod1, Rarg, Hivep3, Rara, Prnp, Phlda1, Ppp2r5b, Ptp4a3, Rn, Kif1b, Jchain, Mapk8, Crabp2, Lgals1, Ptpru, Nme2, Mcl1, Neurod6, Mef2c, Mmp7, Ltc4s, Mgst3, Ppm1g, Ndufv1, Nfatc3, Nav2

Caption: A. Retinoic acid (tretinoin) is identified as an upstream regulator. B. Core retinoic acid signaling pathway overlaid with transcripts identified in the topographic transcriptomic analysis (purple symbols).
Paper: Topographic transcriptomics of the nucleus accumbens shell: Identification and validation of fatty acid binding protein 5 as target for cocaine addiction. Elizabeth J. Crofton, et al. Neuropharmacology. ;183:108398-108398. PMC7755097, F3
Pathway figure: Retinoic acid signaling pathway is identified by topographic transcriptomic analysis of NAcSh
